MNXR160346: Delta 5 desaturase (14:0/20:5(5z,8Z,11Z,14Z,17Z))(PC sn-2)

Reaction: Phosphatidylcholine(14:0/20:4(8Z,11Z,14Z,17Z)) (MNXM1093711) + 2 NADH (MNXM10) + 2 Ferricytochrome b5 (MNXM726596) + O2 (MNXM735438) = Phosphatidylcholine(14:0/20:5(5Z,8Z,11Z,14Z,17Z)) (MNXM1093714) + 2 Ferrocytochrome b5 (MNXM726614) + 2 NAD(+) (MNXM8) + 2 H2O (WATER)
Not balanced or not checked.
Compounds:
- Phosphatidylcholine(14:0/20:4(8Z,11Z,14Z,17Z)) (MNXM1093711; biggM:pc140203n3)
- NADH (MNXM10; chebi:57945), C21H27N7O14P2, charge -2, SMILES NC(=O)C1=CN([C@@H]2O[C@H](COP(=O)([O-])OP(=O)([O-])OC[C@H]3O[C@@H](N4C=NC5=C4N=CN=C5N)[C@H](O)[C@@H]3O)[C@@H](O)[C@H]2O)C=CC1
- Ferricytochrome b5 (MNXM726596; biggM:ficytb5)
- O2 (MNXM735438; chebi:15379), O2, charge 0, SMILES O=O
- Phosphatidylcholine(14:0/20:5(5Z,8Z,11Z,14Z,17Z)) (MNXM1093714; biggM:pc140205n3)
- Ferrocytochrome b5 (MNXM726614; biggM:focytb5)
- NAD(+) (MNXM8; chebi:57540), C21H26N7O14P2, charge -1, SMILES NC(=O)C1=CC=C[N+]([C@@H]2O[C@H](COP(=O)([O-])OP(=O)([O-])OC[C@H]3O[C@@H](N4C=NC5=C4N=CN=C5N)[C@H](O)[C@@H]3O)[C@@H](O)[C@H]2O)=C1
- H2O (WATER; mnx:WATER), H2O, charge 0, SMILES [H]O[H]

The same reaction in each source database:
- BiGG PCD5DS_MYRS_EPA_sn2_c (Delta 5 desaturase (14:0/20:5(5z,8Z,11Z,14Z,17Z))(PC sn-2)): 2 H2O H2O + 2 Nicotinamide adenine dinucleotide + 2 Ferrocytochrome b5 + Phosphatidylcholine(14:0/20:5(5Z,8Z,11Z,14Z,17Z)) = 2 Nicotinamide adenine dinucleotide - reduced + O2 O2 + 2 Ferricytochrome b5 + Phosphatidylcholine(14:0/20:4(8Z,11Z,14Z,17Z))
